Curated chemical-gene interactions, Comparative Toxicogenomics Database
Organism: Danio rerio

The compound results in decreased expression of mRNA:
- hif1ab, kdrl, nos2a, nos2b, nrp1a, vegfaa (PMID 37615217)

Effects on cell and tissue processes:
- the compound affects embryonic eye morphogenesis, in Embryo, Nonmammalian, Eye (PMID 38129683)
- the compound affects head morphogenesis, in Embryo, Nonmammalian, Head (PMID 38129683)
- the compound affects notochord morphogenesis, in Embryo, Nonmammalian, Notochord (PMID 38129683)
- the compound affects nutrient reservoir activity, in Embryo, Nonmammalian, Egg Yolk (PMID 38129683)
- the compound affects otolith morphogenesis, in Embryo, Nonmammalian, Ear (PMID 38129683)
- the compound affects pectoral fin morphogenesis, in Embryo, Nonmammalian, Animal Fins (PMID 38129683)
- the compound affects pigmentation, in Embryo, Nonmammalian (PMID 38129683)
- the compound results in decreased sprouting angiogenesis, in Embryo, Nonmammalian, Aorta, Blood Vessels (PMID 38129683)
- the compound affects swim bladder morphogenesis, in Embryo, Nonmammalian (PMID 38129683)

Compound: Semaxinib (MeSH C116890)
